Reaction: 3-Deoxy-D-manno-octulosonate <-> Pyruvate + D-Arabinose (SABIO-RK)

Escherichia coli: 3-deoxy-D-manno-octulosonate aldolase (EC 4.1.2.23), nanA (P0A6L4). Source: Directed evolution of D-sialic acid aldolase to L-3-deoxy-manno-2-octulosonic acid (L-KDO) aldolase (PMID 15967977).
  3-Deoxy-D-manno-octulosonate => Pyruvate + D-Arabinose; rate law Michaelis-Menten; recombinant; pH 7.5, 25 °C; kcat/Km(3-Deoxy-D-manno-octulosonate) 87 M^-1 s^-1, Km(3-Deoxy-D-manno-octulosonate) 0.0138 ± 0.0011 M, kcat 1.2 ± 0.15 s^-1
  3-Deoxy-D-manno-octulosonate => Pyruvate + D-Arabinose
Escherichia coli: 4-hydroxy-2-oxoheptanedioate aldolase (EC 4.1.2.52), hpcH (Q47098). Source: Purification and biochemical characterization of a pyruvate-specific class II aldolase, HpaI (PMID 15996099).
  3-Deoxy-D-manno-octulosonate => Pyruvate + D-Arabinose; cofactor Co2+; rate law Michaelis-Menten; recombinant; pH 8, 25 °C; kcat/Km(3-Deoxy-D-manno-octulosonate) 38.68 M^-1 s^-1, concentration(Co2+) 0.0005 M, Km(3-Deoxy-D-manno-octulosonate) 0.01422 ± 0.00022 M, kcat 0.55 ± 0.01 s^-1